MNXR120896: 3beta-hydroxycholanate 3-dehydrogenase (NAD(+))

Reaction: NADH + H(+) + 3-oxochenodeoxycholate = isochenodeoxycholate + NAD(+)
Mass and charge balanced.
Compounds:
- NADH (MNXM10; chebi:57945), C21H27N7O14P2, charge -2, SMILES NC(=O)C1=CN([C@@H]2O[C@H](COP(=O)([O-])OP(=O)([O-])OC[C@H]3O[C@@H](N4C=NC5=C4N=CN=C5N)[C@H](O)[C@@H]3O)[C@@H](O)[C@H]2O)C=CC1
- H(+) (MNXM1; mnx:PROTON), H, charge 1, SMILES [H+]
- 3-oxochenodeoxycholate (MNXM29374; chebi:87731), C24H37O4, charge -1, SMILES C[C@H](CCC(=O)[O-])[C@H]1CC[C@H]2[C@@H]3[C@H](O)C[C@@H]4CC(=O)CC[C@]4(C)[C@H]3CC[C@]12C
- isochenodeoxycholate (MNXM57865; chebi:87730), C24H39O4, charge -1, SMILES C[C@H](CCC(=O)[O-])[C@H]1CC[C@H]2[C@@H]3[C@H](O)C[C@@H]4C[C@@H](O)CC[C@]4(C)[C@H]3CC[C@]12C
- NAD(+) (MNXM8; chebi:57540), C21H26N7O14P2, charge -1, SMILES NC(=O)C1=CC=C[N+]([C@@H]2O[C@H](COP(=O)([O-])OP(=O)([O-])OC[C@H]3O[C@@H](N4C=NC5=C4N=CN=C5N)[C@H](O)[C@@H]3O)[C@@H](O)[C@H]2O)=C1
EC numbers: 1.1.1.391 (3beta-hydroxycholanate 3-dehydrogenase (NAD(+)))

The same reaction in each source database:
- MetaCyc RXN-17411: isochenodeoxycholate + NAD+ <=> 7alpha-hydroxy-3-oxo-5beta-cholanate + NADH + H+
- Rhea 47516: 3-oxochenodeoxycholate + NADH + H(+) = isochenodeoxycholate + NAD(+)
- ModelSEED rxn44391: NAD + Isochenodeoxycholate = NADH + H+ + 7alpha-hydroxy-3-oxo-5beta-cholanate
